Reaction: docosanal (MNXM17381) + H(+) (MNXM1) = henicosane (MNXM724796) + carbon monoxide(1+) (MNXM726638)
Mass and charge balanced.

The same reaction in each source database:
- ModelSEED: H+ + docosanal = CO + heneicosane

Names: RXNQT-4234.c

Source identifiers: ModelSEED rxn37846
MetaNetX MNXR182493
